RHEA:59976: phenylacetate decarboxylase

Enzyme classification: EC 4.1.1.119, phenylacetate decarboxylase
Equation: 2-phenylacetate + H(+) = toluene + CO2
Left side:
- 2-phenylacetate [phenylacetate]: CHEBI:18401; formula C8H7O2, charge -1; SMILES O=C([O-])Cc1ccccc1
- H(+) [hydron]: CHEBI:15378; formula H, charge 1; SMILES [H+]
Right side:
- toluene: CHEBI:17578; formula C7H8, charge 0; SMILES Cc1ccccc1
- CO2 [carbon dioxide]: CHEBI:16526; formula CO2, charge 0; SMILES O=C=O
Reaction SMILES (left to right): O=C([O-])CC1=CC=CC=C1.[H+]>>CC1=CC=CC=C1.O=C=O
Status: approved, chemically balanced.
Cross-references: MetaCyc RXN-20391

Literature: PMID:29556105, PMID:27506494
